Csf2ra
Organism: Mus musculus
Protein name: Granulocyte-macrophage colony-stimulating factor receptor subunit alpha

Ligands in cell-cell communication lists:
Csf2 (Granulocyte-macrophage colony-stimulating factor): listed by Baccin 2020, Cain 2020, CellTalkDB, ConnectomeDB2025, Ding 2016, NicheNet v1, OmniPath ligrecextra, Yuzwa 2016; inferred from the human pair; stimulation; Cytokine; secreted ligand; curators' verdict: not expressed; PMID 30962162, 10572088, 1702217, 2828352, 8910448, 9211889, 2555171, 2645577, 26192618, 12393492, 27396825, 23046136, 18551128, 11777960, 19833085, 22869907, 12811837, 7957082, 14610620, 20805416, 9187659, 20406969, 24091328, 21765015, 11015446, 18692472, 11306493, 22323450, 10753826, 27216177, 23331499, 11867689, 24030977
Csf3 (Granulocyte colony-stimulating factor): listed by LIANA mouse consensus, NicheNet v1, OmniPath ligrecextra; predicted; stimulation; PMID 10572088, 23331499
Csf1 (Macrophage colony-stimulating factor 1): listed by LIANA mouse consensus, NicheNet v1; predicted
Il5 (Interleukin-5): listed by LIANA mouse consensus, NicheNet v1; predicted
Pik3cb (Phosphatidylinositol 4,5-bisphosphate 3-kinase catalytic subunit beta isoform): listed by NicheNet v1; predicted